# follicular dendritic cell secreted peptide
KEGG ortholog K25534
Symbol: FDCSP

Functional classification:
KEGG Orthology (KO) > Not Included in Pathway or Brite > Unclassified: signaling and cellular processes > Signaling proteins

Genes in model organisms:
Homo sapiens (human): FDCSP
Mus musculus (house mouse): Fdcsp
Rattus norvegicus (rat): Fdcsp

References:
Marshall AJ et al. FDC-SP, a novel secreted protein expressed by follicular dendritic cells. J Immunol 169:2381-9 (2002) PMID:12193705
